6-phosphofructokinase, P4 homotetramer
Organism: Mus musculus
Complex Portal accession: CPX-2053
Also called: Phosphofructokinase, platelet-type homotetramer; PFK-P4; 6-phosphofructokinase; phosphofructokinase; phosphohexokinase; 6PF-1-K; Pfk-1; PFK
Assembly: Homotetramer

Catalyzes the phosphorylation of fructose 6-phosphate to fructose 1,6-bisphosphate in the presence of MgATP, the first irreversible step for glycolysis. Predominant form in brain.

Properties: Km vs fructose bisphosphate=1.2mM when [ATP]=2.0mM.

Gene Ontology: 6-phosphofructokinase complex (GO:0005945); 6-phosphofructokinase activity (GO:0003872); glycolysis (GO:0006096)

Components:
1. Pfkp (ATP-dependent 6-phosphofructokinase, platelet type, UniProt Q9WUA3), 4 copies

EC: 2.7.1.11
Evidence: biological system reconstruction evidence based on orthology evidence used in manual assertion (ECO:0005544)
References: PMID 11949936